hydrochlorothiazide-triamterene
organism not stated, Comparative Toxicogenomics Database, MeSH C020743

Effects on cell and tissue processes:
- hydrochlorothiazide-triamterene results in decreased regulation of blood pressure, in Cardiovascular System (PMID 1706990)
